Pathway figure: Revisiting the host as a growth medium
Paper: Revisiting the host as a growth medium. Stacie A. Brown, et al. Nat Rev Microbiol. ;6(9):657-666. PMC3115587, F1

Caption: a Glucose catabolism in N. meningitidis proceeds by the Entner–Doudoroff pathway and lactate catabolism feeds directly into the sialic acid pathway. Note the relative number of metabolic steps from glucose to phosphoenolpyruvate compared with that from lactate to phosphoenolpyruvate. b Sialylated lipopolysaccharide (LPS) on the N. meningitidis surface mimics the surface of eukaryotic cells, preventing deposition of the complement molecule C3. Inactivation of the lactate permease gene lctP results in C3-mediated cell lysis.
